MNXR123896: SULFFEOXIDO-RXN.c

Reaction: 4 Fe(2+) (MNXM1370983) + 6 H(+) (MNXM1) + glutathione (MNXM490899) + sulfite (MNXM726339) = 4 Fe(3+) (MNXM1370984) + S-sulfanylglutathione (MNXM2032) + 3 H2O (WATER)
Mass and charge balanced.
Compounds:
- Fe(2+) (MNXM1370983; chebi:29033), Fe, charge 2, SMILES [Fe+2]
- H(+) (MNXM1; mnx:PROTON), H, charge 1, SMILES [H+]
- glutathione (MNXM490899; chebi:57925), C10H16N3O6S, charge -1, SMILES [NH3+][C@@H](CCC(=O)N[C@@H](CS)C(=O)NCC(=O)[O-])C(=O)[O-]
- sulfite (MNXM726339; chebi:17359), O3S, charge -2, SMILES O=S([O-])[O-]
- Fe(3+) (MNXM1370984; chebi:29034), Fe, charge 3, SMILES [Fe+3]
- S-sulfanylglutathione (MNXM2032; chebi:58905), C10H16N3O6S2, charge -1, SMILES [NH3+][C@@H](CCC(=O)N[C@@H](CSS)C(=O)NCC(=O)[O-])C(=O)[O-]
- H2O (WATER; mnx:WATER), H2O, charge 0, SMILES [H]O[H]

The same reaction in each source database:
- MetaCyc SULFFEOXIDO-RXN: S-sulfanylglutathione + 4 Fe3+ + 3 H2O => 6 H+ + sulfite + glutathione + 4 Fe2+
- ModelSEED rxn27261 (SULFFEOXIDO-RXN.c): 3 H2O + 4 Fe+3 + S-Sulfanylglutathione = GSH + 5 H+ + Sulfite + 4 Fe+2
- ModelSEED rxn27262 (SULFFEOXIDO-RXN.p): 3 H2O + 4 Fe+3 + S-Sulfanylglutathione = GSH + 5 H+ + Sulfite + 4 Fe+2
